Operon: frsA
Organism: Escherichia coli K-12 MG1655
Source: RegulonDB 14.5
Location: 256527-257771, forward strand
Promoter sequences: the transcription start is the capital letter

Genes in order:
1. frsA (b0239): fermentation-respiration switch protein

Transcription units:
- frsA, from promoter frsAp (sigma70), start -25 from frsA, sequence caacgcctggcactgccgggcgttgttctttttaacttcaggcgggttacaatagtttccAgtaagtattctggaggctgc. Strong evidence, PMID 6397401.
